Role played by bacterial infections in the onset and metastasis of cancer
The role played by bacterial infections in the onset and metastasis of cancer. Sajmina Khatun, et al. Curr Res Microb Sci. 2021 Dec;2:100078. PMC8610348, F6

Cytotoxin-associated gene A (Cag A) and peptidoglycan of H. pylori triggers signalling pathways leading to cancer progression. Cag A, phosphorylated by Abl and Src tyrosine kinase on tyrosine motif EPIYA (glutamate-proline-isoleucine-tyrosine-alanine) induces cellular proliferation. Peptidoglycan induces proliferations, metastasis, inhibition of apoptosis by activation of NOD1- NF-kβ (nucleotide-binding oligomerization domain-containing protein one- nuclear factor kappa light chain enhancer activated B cells), PI3K-PKB/Akt(phosphoinositide-3-kinase–protein kinase B/Akt), Src-EGFR (epidermal growth factor receptor) signalling pathway.

Text mining of the figure suggests these Homo sapiens genes: MAPK1, MAPK3, MAPK11, MAPK12, MAPK13, MAPK14, MAPK8, MAPK9, MAPK10, RHOA, NET1, SLC6A2, SLC6A5, NTN1, TSPAN1, PRPF38B, ELK3, EPHB1
